A KEGG ortholog group

[Functional classification]
- KEGG Orthology (KO) > Brite Hierarchies > Viral protein families > Viral proteins
- Viral proteins > dsDNA viruses (phages) > Escherichia phage

The ortholog described above: Demerecviridae probable exonuclease subunit 1
KEGG ortholog K27422
Symbol: D12
EC: 3.1.11.-

[References]
- Blinov VM et al. Two early genes of bacteriophage T5 encode proteins containing an NTP-binding sequence motif and probably involved in DNA replication, recombination and  repair. FEBS Lett 252:47-52 (1989) PMID:2547651
